Organism: Thermotoga neapolitana DSM 4359
Source: RegPrecise 3
Regulator type: RNA regulatory element
Size: 8 genes in 1 operons
Method: comparative genomics reconstruction; positions are relative to the first gene's start codon

Regulated operons:
Operon asd-dapF-dapA-dapB-dapD-lysC-lysA-dapL
  Element: GACCCGACGGAGGAG... at -267 (score 88.9)
  asd (CTN_0970): Aspartate-semialdehyde dehydrogenase (EC 1.2.1.11)
  dapF (CTN_0971): Diaminopimelate epimerase (EC 5.1.1.7)
  dapA (CTN_0972): Dihydrodipicolinate synthase (EC 4.2.1.52)
  dapB (CTN_0973): Dihydrodipicolinate reductase (EC 1.3.1.26)
  dapD (CTN_0974): 2,3,4,5-tetrahydropyridine-2,6-dicarboxylate N-acetyltransferase (EC 2.3.1.89)
  lysC (CTN_0975): Aspartokinase (EC 2.7.2.4)
  lysA (CTN_0976): Diaminopimelate decarboxylase (EC 4.1.1.20)
  dapL (CTN_0977): N-acetyl-L,L-diaminopimelate deacetylase (EC 3.5.1.47)

Regulon: Lysine regulon
Biological process: Lysine biosynthesis
Effector: Lysine
Regulator family: RF00168
Regulog: Lysine - Thermotogales
